Radiation Induced Skin Fibrosis (RISF): Opportunity for Angiotensin II-Dependent Intervention
Radiation Induced Skin Fibrosis (RISF): Opportunity for Angiotensin II-Dependent Intervention. Patricia F. Boothe, et al. Int J Mol Sci. 2024 Aug;25(15). PMC11312688, F2

Mechanism of Radiation-Induced Skin Damage via the Angiotensin II Pathway: Each of the ten individual mechanistic consequences of IR on the Ang II signaling pathway is as discussed in the text under “Angiotensin II and Its Connection to Oxidative Stress”

Possible Homo sapiens genes, matched automatically to the figure's text: ACE2, ADAM17, KEAP1, SIRT1
